MNXR163164: UDP-N-acetylglucosamine acyltransferase (Synechococcus elongatus 7942)

Reaction: UDP-3-O-(3-hydroxyhexadecanoyl)-N-acetylglucosamine (MNXM1094335) + acyl carrier protein = UDP-N-acetyl-alpha-D-glucosamine (MNXM1104529) + R-3-hydroxypalmitoyl-[acyl-carrier protein] (MNXM733096)
Not balanced or not checked.
Compounds:
- UDP-3-O-(3-hydroxyhexadecanoyl)-N-acetylglucosamine (MNXM1094335; biggM:u3aga2)
- acyl carrier protein (named as in the source reaction)
- UDP-N-acetyl-alpha-D-glucosamine (MNXM1104529; chebi:57705), C17H25N3O17P2, charge -2, SMILES CC(=O)N[C@H]1[C@@H](OP(=O)([O-])OP(=O)([O-])OC[C@H]2O[C@@H](N3C=CC(=O)NC3=O)[C@H](O)[C@@H]2O)O[C@H](CO)[C@@H](O)[C@@H]1O
- R-3-hydroxypalmitoyl-[acyl-carrier protein] (MNXM733096; biggM:3hpalmACP), C27H51N2O9PS*, charge -1, SMILES [*]OP(=O)([O-])OCC(C)(C)C(O)C(=O)NCCC(=O)NCCSC(=O)CC(O)CCCCCCCCCCCCC

The same reaction in each source database:
- BiGG UAGAAT2 (UDP-N-acetylglucosamine acyltransferase (Synechococcus elongatus 7942)): Acyl carrier protein + UDP-3-O-(3-hydroxyhexadecanoyl)-N-acetylglucosamine = R-3-hydroxypalmitoyl-[acyl-carrier protein] + UDP-N-acetyl-D-glucosamine
